# References for The 280 kDa, 18 subunit Pore-forming Complex (PfC:CsgFG) Family (TC 1.D.292)

Schnaider, L., S. Tan, P.R. Singh, F. Capuano, A.J. Scott, R. Hambley, L. Lu, H. Yang, E.J. Wallace, H. Jo, and W.F. DeGrado. (2024). SuFEx Chemistry Enables Covalent Assembly of a 280-kDa 18-Subunit Pore-Forming Complex. J. Am. Chem. Soc. 146: 25047-25057.